Reaction: (7Z)-hexadecenoyl-CoA + acetyl-CoA = 3-oxo-(9Z-octadecenoyl)-CoA + CoA
Mass and charge balanced.

The same reaction in each source database:
- BiGG: Acetyl-CoA + 7Z-Hexadecenoyl Coenzyme A = Coenzyme A + 3-Oxooleoyl Coenzyme A
- MetaCyc: (7Z)-hexadecenoyl-CoA + acetyl-CoA <= 3-oxo-(9Z)-octadecenoyl-CoA + coenzyme A
- Rhea: 3-oxo-(9Z-octadecenoyl)-CoA + CoA = (7Z)-hexadecenoyl-CoA + acetyl-CoA
- ModelSEED: Acetyl-CoA + (7Z)-hexadec-7-enoyl-CoA = CoA + 3-oxo-(9Z)-octadecenoyl-CoA
- VMH: Coenzyme A + 3-Oxooleoyl Coenzyme A => Acetyl-CoA + 7Z-Hexadecenoyl Coenzyme A

Names: Acetyl Coenzyme A C-Acyltransferase; acetyl-CoA C-acyltransferase
EC numbers: 2.3.1.16 (acetyl-CoA C-acyltransferase)
Source identifiers: BiGG HMR_3229, BiGG HMR_3345, MetaCyc RXN-17778, Rhea 47400, ModelSEED rxn44184, VMH HMR_3229, VMH HMR_3345
MetaNetX MNXR189311
